Pathway figure: Hypothetical model for blue-light regulation of thermosensory flowering via the CRY2–CIS1–FLM signaling pathway
Paper: CRY2 interacts with CIS1 to regulate thermosensory flowering via FLM alternative splicing. Zhiwei Zhao, et al. Nat Commun. 2022;13:7045. PMC9671898, F7
Automatic matches of the figure's words to Homo sapiens gene names (unchecked): SNORD35A, U2AF2, TNFSF14, CRY2, CISH, SOCS1

Caption: At low ambient temperatures without blue light, CRY2 is inactive, CIS1 protein is unstable, the 3ʹ splice site of the second FLM intron is a weak AS site because of the G tract sequence, leading to more accumulation of FLM β. When there is blue light, CIS1 protein is stabilized; photoexcited CRY2 forms homodimers and interacts with CIS1 to promote its binding to intron 2 or exon 3 in the FLM pre-RNA. CIS1 also interacts with SF1 and U2AF65A to recruit U2-snRNP to promote the accumulation of non-FLM β including FLM δ and other FLM variants (oFLM).
